Pathway figure: Au(iii)-aryl intermediates in oxidant-free C–N and C–O cross-coupling catalysis
Paper: Au(iii)-aryl intermediates in oxidant-free C–N and C–O cross-coupling catalysis †Electronic supplementary information (ESI) available: Detailed synthesis and full characterization of substrates, products and complexes. Crystallographic data for compounds 1ah, 3a and 3b. CCDC 1489676, 1489681 and 1489682, respectively. For ESI and crystallographic data in CIF or other electronic format see DOI: 10.1039/c6sc03699f Click here for additional data file. Click here for additional data file.  . Jordi Serra, et al. Chem Sci. 2017 Feb 1;8(2):946-952. PMC5452266, SF1

Caption: . (a) Common 2-electron redox mechanistic cycle in Au(i)/Au(iii) oxidative catalysis, featuring in orange the alternative oxidative addition pathway to Au(iii) intermediates; (b) oxidant-free Toste's allylation of arenes and (c) Ribas' halogen exchange and C–O coupling catalysis.
